Relations of Homo sapiens S100A16 in Comparative Toxicogenomics Database, through Pathway Commons
Gene-to-gene relations here were derived automatically, often by joining two papers through a shared chemical. They need not mean that one gene acts on the other.

S100A16 has its expression controlled by ESR2 [PMID 20884965]; PPARA [PMID 19710929].
S100A16 is affected by 17beta-estradiol [PMID 22574217, 23019147, 30077407]; 2,3,7,8-tetrachlorodibenzodioxine [PMID 37788135]; 2,3-dimethoxynaphthalene-1,4-dione [PMID 37788135]; 4,4'-sulfonyldiphenol [PMID 34186270]; N-Nitrosopyrrolidine [PMID 32234424]; N-nitrosodiethylamine [PMID 21527772]; aflatoxin B1 [PMID 22100608]; all-trans-retinoic acid [PMID 23830798]; atrazine [PMID 22378314]; benzo[a]pyrene [PMID 21632981, 22316170, 26238291, 27901495, 32234424]; bis(2-ethylhexyl) phthalate [PMID 31163220]; bisphenol A [PMID 29275510, 30903817, 33296240, 34947998, 35598803]; carbamazepine [PMID 25979313]; chloropicrin [PMID 26352163]; copper(II) sulfate [PMID 19549813]; crocidolite asbestos [PMID 29523930]; cyclosporin A [PMID 25562108]; disodium selenite [PMID 18175754]; doxorubicin [PMID 29803840]; genistein [PMID 20884965]; ivermectin [PMID 32959892]; lasalocid [PMID 37788135]; lead(0) [PMID 28903495]; phenobarbital [PMID 19159669]; pirinixic acid [PMID 19710929].
S100A16 is affected by quercetin [PMID 21632981]; ribonucleotide; sunitinib [PMID 31533062]; tris(2-butoxyethyl) phosphate [PMID 29024780]; valproic acid [PMID 23179753, 29154799].